Non-coding RNA expression profile alteration leads to Dysfunctional Autophagy
Key event relationship 2672, AOP-Wiki
Upstream event: Non-coding RNA expression profile alteration
Downstream event: Dysfunctional Autophagy

Part of:
- Adverse outcome pathway of PM-induced respiratory toxicity (AOP 452)